Equation: D-glutamate + O2 + H2O = 2-oxoglutarate + H2O2 + NH4(+)
Left side:
- D-glutamate [D-glutamate(1−)]: CHEBI:29986; formula C5H8NO4, charge -1; SMILES [NH3+][C@H](CCC(=O)[O-])C(=O)[O-]
- O2 [dioxygen]: CHEBI:15379; formula O2, charge 0; SMILES O=O
- H2O [water]: CHEBI:15377; formula H2O, charge 0; SMILES O
Right side:
- 2-oxoglutarate [2-oxoglutarate(2−)]: CHEBI:16810; formula C5H4O5, charge -2; SMILES O=C([O-])CCC(=O)C(=O)[O-]
- H2O2 [hydrogen peroxide]: CHEBI:16240; formula H2O2, charge 0; SMILES OO
- NH4(+) [ammonium]: CHEBI:28938; formula H4N, charge 1; SMILES [NH4+]
Reaction SMILES (left to right): [NH3+][C@H](CCC(=O)[O-])C(=O)[O-].O=O.[H]O[H]>>O=C([O-])CCC(=O)C(=O)[O-].[H]OO[H].[H][N+]([H])([H])[H]
Status: approved, chemically balanced.
Specific form of: a D-alpha-amino acid + O2 + H2O = a 2-oxocarboxylate + H2O2 + NH4(+) (RHEA:21816)

Enzymes curated in Swiss-Prot (15 proteins, 13 organisms):
- Bos taurus (Bovine): DDO (P31228; physiological direction left-to-right; experimental; PMID:10209293, PMID:1555574)
- Caenorhabditis elegans: ddo-3 (O01739; physiological direction left-to-right; experimental; PMID:20564561); ddo-1 (O45307; physiological direction left-to-right; experimental; PMID:17140416, PMID:20564561, PMID:20603179, PMID:32376478); ddo-2 (Q19564; physiological direction left-to-right; experimental; PMID:17140416, PMID:20564561)
- Homo sapiens (Human): DDO (Q99489; physiological direction left-to-right; experimental; PMID:25747990, PMID:28629864, PMID:29292239, PMID:32553892)
- Mus musculus (Mouse): Ddo (Q922Z0; physiological direction left-to-right; experimental; PMID:32553892)
- Octopus vulgaris (Common octopus): DDO (A0A7E6FSU6; physiological direction left-to-right; experimental; PMID:7915543)
- Rasamsonia emersonii (Thermophilic fungus) (Talaromyces emersonii): DAO1 (A0A499UB99; physiological direction left-to-right; experimental; PMID:31420577)
- Rhodotorula toruloides (Yeast) (Rhodosporidium toruloides): DAO1 (P80324; physiological direction left-to-right; experimental; PMID:26132227)
- Sus scrofa (Pig): DDO (A3KCL7; physiological direction left-to-right; experimental; PMID:17234685)
- Talaromyces thermophilus: DDO (C0HMB0; physiological direction left-to-right; experimental; PMID:30937498)
- Vanrija humicola (Yeast) (Cryptococcus humicola): DDO (Q75WF1; physiological direction left-to-right; experimental; PMID:15115779, PMID:26519738, PMID:8645733)
- Caenorhabditis briggsae: ddo-2 (A8WXM1; physiological direction left-to-right; by similarity)
- Komagataella phaffii (strain GS115 / ATCC 20864) (Yeast) (Pichia pastoris): DDO (C4R6B0; physiological direction left-to-right; by similarity)
- Rattus norvegicus (Rat): Ddo (D3ZDM7; physiological direction left-to-right; by similarity)

Literature: PMID:31420577, PMID:4387700, PMID:13583997

Enzyme classification: EC 1.4.3.15, D-glutamate(D-aspartate) oxidase; EC 1.4.3.7, D-glutamate oxidase
Gene Ontology function: GO:0047821 D-glutamate oxidase activity
Cross-references: MetaCyc D-GLUTAMATE-OXIDASE-RXN; KEGG R00279
Rhea entry RHEA:10028.
